Enzyme: 20beta-hydroxysteroid dehydrogenase
EC 1.1.1.442
Class: Oxidoreductases > Acting on the CH-OH group of donors > With NAD+ or NADP+ as acceptor
Systematic name: 20beta-dihydrocortisol:NAD+ 20-oxidoreductase
Also called: 20beta-HSDH; desE (gene name)

## Reaction
  20beta-dihydrocortisol + NAD+ = cortisol + NADH + H+

## Reactions in KEGG
  20beta-Dihydrocortisol + NAD+ <=> Cortisol + NADH + H+ (R13605)

## Substrates
  20beta-dihydrocortisol; NAD+

## Products
  cortisol; NADH; H+

## Comment
  The enzyme, characterized from several gut bacteria, is specific for NADH and is much more active in the reductive direction. cf. the eukaryotic enzyme EC 1.1.1.53, 3alpha(or 20beta)-hydroxysteroid dehydrogenase.

## Orthologs
  20beta-hydroxysteroid dehydrogenase (desE, K28758)

## History
  EC 1.1.1.442 created 2025

## References
  Devendran S et al. Identification and characterization of a 20beta-HSDH from the anaerobic gut bacterium Butyricicoccus desmolans ATCC 43058. J Lipid Res 58:916-925 (2017) PMID:28314858
  Doden HL et al. Structural and biochemical characterization of 20beta-hydroxysteroid dehydrogenase from Bifidobacterium adolescentis strain L2-32. J Biol Chem 294:12040-12053 (2019) PMID:31209107
